EC 1.14.14.31: ipsdienol synthase

Other names: CYP9T2; CYP9T3; myrcene hydroxylase
Class: Oxidoreductases (EC 1.-.-.-) > Acting on paired donors, with incorporation or reduction of molecular oxygen. The oxygen incorporated need not be derived from O2 (EC 1.14.-.-) > With reduced flavin or flavoprotein as one donor, and incorporation of one atom of oxygen (EC 1.14.14.-)
Reaction catalysed:
- beta-myrcene + reduced [NADPH--hemoprotein reductase] + O2 = (4R)-ipsdienol + oxidized [NADPH--hemoprotein reductase] + H2O + H(+)
Rhea reactions: beta-myrcene + reduced [NADPH--hemoprotein reductase] + O2 = (4R)-ipsdienol + oxidized [NADPH--hemoprotein reductase] + H2O + H(+) (RHEA:24220)
Comments:
- Involved in the insect aggregation pheromone production.
- Isolated from the pine engraver beetle, Ips pini.
- A small amount of (S)-ipsdienol is also formed.
- In vitro it also hydroxylates (+)- and (-)-alpha-pinene, 3-carene, and (+)-limonene, but not alpha-phellandrene, (-)-beta-pinene, gamma-terpinene, or terpinolene.
- Formerly EC 1.14.13.207.
